The hypothetical metabolism of foraminifera
Metabolic Adaptations of Benthic Forams: Foraminiferal Species Adaptations to Intertidal Mudflat Assessed by a Metabolic Approach. Julia Courtial, et al. J Eukaryot Microbiol. 2025 Nov 11;72(6). PMC12605782, F7

Schematic of the hypothetical metabolism of foraminifera. The metabolic pathway enzymes indicated by full arrows were found either in the genome or transcriptome of previously studied foraminifera (Glöckner et al. 2014; Gomaa et al. 2021; Orsi et al. 2020; Powers et al. 2022). The dotted arrows indicate potential metabolic pathways whose enzymes have not yet been found in previously studied foraminifera. Metabolites detected by GC–MS in Haynesina germanica, Ammonia confertitesta, and Elphidium oceanense are indicated in bold font. Metabolites detected by GC–MS only in Ammonia confertitesta and Elphidium oceanense are indicated in bold and framed. Metabolites detected by GC–MS common to Ammonia confertitesta and Haynesina germanica are indicated in bold italic font. Metabolites detected only in Ammonia confertitesta are framed. TCA cycle, tricarboxylic acid cycle
